MNXR172081: exo-alpha-sialidase

Reaction: Sialyl-alpha-(2,6)-N-acetylgalactosamine (MNXM1099622) + H2O (WATER) = N-acetyl-D-galactosamine (MNXM1105933) + N-acetylneuraminate (MNXM1106046)
Not balanced or not checked.
Compounds:
- Sialyl-alpha-(2,6)-N-acetylgalactosamine (MNXM1099622; sabiorkM:29941)
- H2O (WATER; mnx:WATER), H2O, charge 0, SMILES [H]O[H]
- N-acetyl-D-galactosamine (MNXM1105933; chebi:28037), C8H15NO6, charge 0, SMILES CC(=O)N[C@H]1C(O)O[C@H](CO)[C@H](O)[C@@H]1O
- N-acetylneuraminate (MNXM1106046; chebi:35418), C11H18NO9, charge -1, SMILES CC(=O)N[C@H]1[C@H]([C@H](O)[C@H](O)CO)OC(O)(C(=O)[O-])C[C@@H]1O
EC numbers: 3.2.1.18 (exo-alpha-sialidase)

The same reaction in each source database:
- SABIO-RK 14181: H2O + Sialyl-alpha-(2,6)-N-acetylgalactosamine = N-Acetylgalactosamine + N-Acetylneuraminate
